Olfr6 (MGI:MGI:104713)
GO-CAM causal activity model. Organism: Mus musculus.

Annotated activities:
- Or6b9 acts causally upstream of or within sensory perception of smell [sequence alignment: PMID 14611657]
- Or6b9 acts causally upstream of or within G protein-coupled receptor signaling pathway [sequence alignment: PMID 14611657]
- Or6b9 has olfactory receptor activity [sequence alignment: PMID 14611657]
Other statements:
- Or6b9 (located in membrane) [sequence alignment: PMID 14611657]